Possible Homo sapiens genes, matched automatically to the figure's text: TLR6, TLR5, TLR2, TLR10, TLR1, TLR7, TLR3, MYD88, TBK1, IRAK1, IRF3, IL6

Caption: Schematic representation of TIRs signaling pathway. MyD88 interacts with TLRs and IL-1Rs through a shared TIR domain. MyD88 is a key cytosolic adapter molecule, providing a bridge from TLRs and IL-1Rs to the 2 active kinases IRAK-4 and IRAK-1. IRAK-4 and IRAK-1 then activate at least the 2 signaling NF-kB and MAPK pathways. The MyD88- and IRAK-4-dependent TIR pathway leads among others to the synthesis of inflammatory cytokines, such as IL-1β, IL-6, IL-8, TNF-α, and to IFN-α/β and IFN-λ, at least for TLR7, TLR8 and TLR9. The MyD88- and IRAK-4-independent TIR pathway uses TRIF pathway after stimulation of TLR3 and TLR4. This pathway is important for IFN-α and IFN-β production.
Paper: Clinical Features and Outcome of Patients With IRAK-4 and MyD88 Deficiency. Capucine Picard, et al. Medicine (Baltimore). ;89(6):403-425. PMC3103888, F1
Pathway figure: TIRs signaling pathway
